GLI1 reduces drug sensitivity by regulating cell cycle through PI3K/AKT/GSK3/CDK pathway in acute myeloid leukemia
GLI1 reduces drug sensitivity by regulating cell cycle through PI3K/AKT/GSK3/CDK pathway in acute myeloid leukemia. Cheng Zhou, et al. Cell Death Dis. 2021 Mar;12(3):231. PMC7930050, F7

GLI1, a representative transcription factor in the Hedgehog (Hh) signaling pathway, directly activates PI3K/AKT pathway and subsequently up-regulates CDK4/6 protein through regulating GSK3.

Automatic matches of the figure's words to Homo sapiens gene names (unchecked): GLI1, CDK6, CDK4
